N(7)-methylguanine-tRNA biosynthesis in Francisella tularensis subsp. holarctica (strain OSU18)

Class: tRNA modification

Member: tRNA (guanine-N(7)-)-methyltransferase, gene trmB (FTH_0631), UniProt Q0BMU5, EC 2.1.1.33
  guanosine(46) in tRNA + S-adenosyl-L-methionine = N(7)-methylguanosine(46) in tRNA + S-adenosyl-L-homocysteine [RHEA:42708]
  Function: Catalyzes the formation of N(7)-methylguanine at position 46 (m7G46) in tRNA.
  Evidence for the pathway: by sequence model
